3-Hydroxy-vitamin K (cpd01798) in ModelSEED biochemistry

formula C31H48O3, charge 0, mass 468.0; SMILES C/C(=C\CC1(O)C(=O)c2ccccc2C(=O)C1C)CCC[C@H](C)CCC[C@H](C)CCCC(C)C; InChIKey OOJSROHRRKVBFW-MNBFGQJISA-N

Synonyms: 2-hydroxy-3-methyl-2-[(2E,7R,11R)-3,7,11,15-tetramethylhexadec-2-en-1-yl]-2,3-dihydro-1,4-naphthoquinone; 3-Hydroxy-2-methyl-3-phytyl-2,3-dihydronaphthoquinone; 3-hydroxy-2-methyl-3-phytyl-2,3-dihydro-1,4-naphthoquinone; 3-hydroxy-2-methyl-3-phytyl-2,3-dihydronaphthoquinone

KEGG C02785; MetaCyc 3-HYDROXY-2-METHYL-3-PHYTYL-23-DIHYDRONA; ChEBI 18298

Consumed in:
- Oxidized dithiothreitol + 3-Hydroxy-vitamin K <=> Dithiothreitol + Vitamin K1 oxide (rxn02510, EC 1.1.4.2)
- 3-Hydroxy-vitamin K + oxidized dithiothreitol <=> Vitamin K1 oxide + 1,4-dithiothreitol (rxn49420)